Organism: Escherichia coli K-12 MG1655
EC: 3.6.4.-
General function: translation

Gene Ontology
Function: ATP binding; ATP-dependent RNA helicase activity; cell division; DNA binding; RNA secondary structure unwinding; translation

Protein: Uncharacterized protein YejH (yejH, b2184, UniProt P33919)